Signed pathway graph from NCI-PID. Organism: Homo sapiens.

S1P/S1P5/G12 is a complex of GNA12, S1P, S1PR5
S1P/S1P5/Gi is a complex of Gi family, S1P, S1PR5
S1P/S1P5/Gi activates or gives rise to (+) RhoA/GTP
S1P/S1P5/Gi promotes (+) negative regulation of cAMP metabolic process (process)
RhoA/GDP activates or gives rise to (+) RhoA/GTP
RhoA/GTP suppresses (-) telencephalon oligodendrocyte cell migration (process)

Genes (2): GNA12, S1PR5

Pathway: S1P5 pathway